A lipid-related gene of Arabidopsis thaliana (LIPID MAPS Proteome Database).

EC Number: 1.13.11.51
Summary: Encodes 9-cis-epoxycarotenoid dioxygenase, a key enzyme in the biosynthesis of abscisic acid. Regulated in response to drought and salinity. Expressed in roots, flowers and seeds. Localized to the chloroplast stroma and thylakoid membrane.
KEGG pathways: Biosynthesis of secondary metabolites; Carotenoid biosynthesis; Metabolic pathways
GO function: 9-cis-epoxycarotenoid dioxygenase activity (IDA); metal ion binding (IEA)
GO process: abscisic acid biosynthetic process (ISS); hyperosmotic salinity response (IMP); response to osmotic stress (IMP); response to water deprivation (IMP)
GO component: chloroplast stroma (IDA); chloroplast thylakoid membrane (IDA)
Domains: Carotenoid oxygenase

This is NCED3, 9-cis-epoxycarotenoid dioxygenase NCED3 (Arabidopsis thaliana).